# PDE1A-YWHAZ complex

Organism: Homo sapiens
Source: CORUM
Cell line: HeLa cells
Purification: coimmunoprecipitation; western blot; ha tag
Reference: PMID 16959763

14-3-3 proteins are highly conserved small acidic proteins. In most cases, 14-3-3 proteins regulate cellular processes by binding to specific Ser(P) and Thr(P) motifs within target proteins encoded by seven mammalian genes. The complexity of 14-3-3 actions is reflected by the increasing number of binding partners that have been identified (PMID: 16959763). PDE1A, a Ca2+/calmodulin-stimulated 3',5'-cyclic nucleotide phosphodiesterase, is a membrane-bound exonuclease that hydrolyses phosphodiester bonds (PMID: 16959763).

Subunits (2):
- PDE1A (phosphodiesterase 1A): Dual specificity calcium/calmodulin-dependent 3',5'-cyclic nucleotide phosphodiesterase 1A
- YWHAZ (tyrosine 3-monooxygenase/tryptophan 5-monooxygenase activation protein zeta): 14-3-3 protein zeta/delta

Synonyms: 14-3-3 protein-PDE1A complex
Functions: 3',5'-cyclic-nucleotide phosphodiesterase activity; 14-3-3 protein binding
Drugs: Dipyridamole is a non-selective phosphodiesterase (PDE) inhibitor and protects from alpha-Syn-induced toxicity. Neuroprotective efficacy of dipyridamole in human patients appears unlikely, since it does not penetrate the blood-brain barrier. It has little effects on cAMP but mainly elevates cGMP levels. PDE1A and PDE1C isoforms are the relevant therapeutic targets of vinpocetine (PMID: 28904388).
